Coagulation factor XI (F11, UniProt P03951)

Organism: Homo sapiens
EC: 3.4.21.27

Reactions it takes part in
Coagulation factor XI => Coagulation factor XIa; catalysed by Coagulation factor XIIa